Pathway: 7,8-dihydroneopterin triphosphate biosynthesis
Organism: Lysinibacillus sphaericus (strain C3-41)

Class: Cofactor biosynthesis

Sub-pathway: 7,8-dihydroneopterin triphosphate from GTP
Step 1 of 1: GTP cyclohydrolase 1, gene folE (Bsph_1930), UniProt B1HTA3, EC 3.5.4.16
  GTP + H2O = 7,8-dihydroneopterin 3'-triphosphate + formate + H(+) [RHEA:17473]
  Evidence for the pathway: by sequence model
